MNXR205077: reaction in the MetaNetX namespace

Reaction: lysophosphatidylcholine (MNXM1564021) [side 1] = lysophosphatidylcholine (MNXM1564021) [side 2]
Mass and charge balanced. Transport between compartments.

The same reaction in each source database:
- VMH HMR_0462: lysophosphatidylcholine [cytosol] => lysophosphatidylcholine [endoplasmic reticulum]
- VMH HMR_5255: lysophosphatidylcholine [lysosome] => lysophosphatidylcholine [endoplasmic reticulum]
- VMH LPCHOLt: lysophosphatidylcholine [extracellular] => lysophosphatidylcholine [cytosol]
